Organism: Thermoanaerobacterales
Source: RegPrecise 3
Regulator type: Transcription factor
Regulation mode: repressor
Genomes: Thermoanaerobacter ethanolicus X514 (1 genes); Thermoanaerobacter italicus Ab9 (1 genes); Carboxydothermus hydrogenoformans Z-2901 (2 genes); Thermoanaerobacter tengcongensis MB4 (1 genes); Caldicellulosiruptor saccharolyticus DSM 8903 (5 genes); Anaerocellum thermophilum DSM 6725 (5 genes)
Most common sites: TTGTTAAC-(15)-GTTGACAA, AGGTTAAC-(15)-GTTGACAA, TAGTTAAC-(15)-GTTGACAA, TAGTAAAC-(16)-GTTTACTT, CAGTAAAT-(16)-GTTTACTA, TAGTAAAC-(16)-GTTGACAT

Regulated gene orthologs, most conserved first:
- bioY1 (Substrate-specific component BioY of biotin ECF transporter): 3 of 6 genomes (Teth514_2213, Thit_0733, TTE0777)
- bioY2 (Substrate-specific component BioY of biotin ECF transporter): 3 of 6 genomes (CHY_1642, Csac_0198, Athe_2725)
- bioB (Biotin synthase (EC 2.8.1.6)): 3 of 6 genomes (CHY_0889, Csac_0307, Athe_2541)
- bioY3 (Substrate-specific component BioY of biotin ECF transporter): 2 of 6 genomes (Csac_0304, Athe_2544)
- bioD (Dethiobiotin synthetase (EC 6.3.3.3)): 2 of 6 genomes (Csac_0305, Athe_2543)
- bioA (Adenosylmethionine-8-amino-7-oxononanoate aminotransferase (EC 2.6.1.62)): 2 of 6 genomes (Csac_0306, Athe_2542)

Regulog: BirA - Thermoanaerobacterales
Biological process: Biotin biosynthesis
Effector: Biotin
Regulator family: BirA
